Caption: The drawing is modified from []: Yang, Z. and Klionsky, D.J. (2010) Mammalian autophagy: core molecular machinery and signaling regulation. Curr. Opin. Cell Biol. 22, 124–131, []: Matsunaga, K., Saitoh, T., Tabata, K., Omori, H., Satoh, T., Kurotori, N., Maejima, I., Shirahama-Noda, K., Ichimura, T., Isobe, T., Akira, S., Noda, T. and Yoshimori, T. (2009) Two Beclin 1-binding proteins, Atg14L and Rubicon, reciprocally regulate autophagy at different stages. Nat. Cell Biol. 11, 385–396 and []: Levine, B., Sinha, S. and Kroemer, G. (2008) Bcl-2 family members: dual regulators of apoptosis and autophagy. Autophagy 4, 600–606. Mammalian autophagy proceeds through a series of stages, including formation of autophagosome, autophagosome maturation via docking and fusion with a lysosome/endosome, breakdown and degradation of the autophagosome inner membrane and cargo by lysosomal proteases and recycling of the resulting macromolecules. There are at least three class III PI3K complexes that are involved in autophagosome formation and maturation. The Atg14L complex (Beclin1–hVps34–Atg14L) functions in autophagosome formation. The UVRAG complex (Beclin1–hVps34–UVRAG) is required for the maturation of autophagosome, whereas the Rubicon–UVRAG complex (Beclin1–hVps34–UVRAG–Rubicon) negatively regulates this process.
Paper: MAPK/JNK signalling: a potential autophagy regulation pathway. Yuan-Yuan Zhou, et al. Biosci Rep. 2015 Jun;35(3):e00199. PMC4613668, F1
Pathway figure: MAPK/JNK signalling: a potential autophagy regulation pathway
